EC 2.6.1.60: aromatic-amino-acid--glyoxylate transaminase

Other names: aromatic-amino-acid--glyoxylate aminotransferase
Class: Transferases (EC 2.-.-.-) > Transferring nitrogenous groups (EC 2.6.-.-) > Transaminases (EC 2.6.1.-)
Reaction catalysed:
- an aromatic L-alpha-amino acid + glyoxylate = an aromatic oxo-acid + glycine
Rhea reactions: an aromatic L-alpha-amino acid + glyoxylate = an aromatic oxo-acid + glycine (RHEA:10900)
Comments:
- Phenylalanine, kynurenine, tyrosine and histidine can act as amino donors.
- Glyoxylate, pyruvate and hydroxypyruvate can act as amino acceptors.
